Aspergillus niger as a Secondary Metabolite Factory
Aspergillus niger as a Secondary Metabolite Factory. Ronglu Yu, et al. Front Chem. 2021;9:701022. PMC8362661, F6

Proposed biosynthetic pathway of pyranonigrin E (67) and pyranonigrin F (69).
